Enzyme: alditol oxidase
EC 1.1.3.41
Class: Oxidoreductases > Acting on the CH-OH group of donors > With oxygen as acceptor
Systematic name: alditol:oxygen oxidoreductase
Also called: xylitol oxidase; xylitol:oxygen oxidoreductase; AldO

[Reaction]
* an alditol + O2 = an aldose + H2O2

[Reactions in KEGG]
* Xylitol + Oxygen <=> D-Xylose + Hydrogen peroxide (R07152)
* Alditol + Oxygen <=> Aldose + Hydrogen peroxide (R11618)
* D-Sorbitol + Oxygen <=> alpha-D-Glucose + Hydrogen peroxide (R11620)

[Substrates]
* alditol; O2

[Products]
* aldose; H2O2

[Pathways]
* Pentose and glucuronate interconversions (map00040)
* Fructose and mannose metabolism (map00051)
* Metabolic pathways (map01100)

[Comment]
* The enzyme from Streptomyces sp. IKD472 and from Streptomyces coelicolor is a monomeric oxidase containing one molecule of FAD per molecule of protein [1,2]. While xylitol (five carbons) and sorbitol (6 carbons) are the preferred substrates, other alditols, including L-threitol (four carbons), D-arabinitol (five carbons), D-galactitol (six carbons) and D-mannitol (six carbons) can also act as substrates, but more slowly [1,2]. Belongs in the vanillyl-alcohol-oxidase family of enzymes [2].

[Orthologs]
* alditol oxidase (xyoA, aldO, K00594)

[History]
* EC 1.1.3.41 created 2002, modified 2008

[References]
* Yamashita M et al. Isolation, characterization, and molecular cloning of a thermostable xylitol oxidase from Streptomyces sp. IKD472. J Biosci Bioeng 89:350-60 (2000) PMID:16232758
* Heuts DP et al. Discovery, characterization, and kinetic analysis of an alditol oxidase from Streptomyces coelicolor. J Biol Chem 282:20283-91 (2007) PMID:17517896
* Forneris F et al. Structural analysis of the catalytic mechanism and stereoselectivity in Streptomyces coelicolor alditol oxidase. Biochemistry 47:978-85 (2008) PMID:18154360
